PSMC3 (proteasome 26S subunit, ATPase 3)
Homo sapiens, CollecTRI2

Regulator class: candidate transcription cofactor
Content: signed links from curated resources and from text mining of abstracts (ExTRI2); counts in brackets are statements of an increase or a decrease

Activated targets (2):
- AGO2 (argonaute RISC catalytic component 2): ExTRI2 (2 up, 0 down); PMID 36528617
- USP14 (ubiquitin specific peptidase 14): ExTRI2; PMID 36528617

Repressed targets (5):
- CDKN2A (cyclin dependent kinase inhibitor 2A): ExTRI2 (1 up, 1 down); PMID 17334400, 21991300
- DGCR8 (DGCR8 microprocessor complex subunit): ExTRI2 (1 up, 1 down); PMID 32196577
- ROCK1 (Rho associated coiled-coil containing protein kinase 1): ExTRI2 (0 up, 4 down); PMID 33155260, 32096151
- SIRT7 (sirtuin 7): ExTRI2; PMID 28435470
- TAT (tyrosine aminotransferase): ExTRI2 (1 up, 1 down); PMID 9345291, 9714759

Targets with no sign in the literature, given a positive sign by the database's default rules (5):
- PTEN (phosphatase and tensin homolog): ExTRI2; PMID 32808450
- CTNNB1 (catenin beta 1): ExTRI2; PMID 37194934
- YAP1 (Yes1 associated transcriptional regulator): ExTRI2; PMID 37194934
- CIITA (class II major histocompatibility complex transactivator): ExTRI2; PMID 19853614
- KLK3 (kallikrein related peptidase 3): ExTRI2; PMID 19325002
